(-)-yatein,2-oxoglutarate:oxygen oxidoreductase (ring-forming)
KEGG reaction R11210

## Equation
Dihydroanhydropodorhizol + 2-Oxoglutarate + Oxygen <=> Deoxypodophyllotoxin + Succinate + CO2 + H2O

## Compounds
  H2O (C00001, H2O)
  Oxygen (C00007, O2)
  CO2 (C00011, CO2)
  2-Oxoglutarate (C00026, C5H6O5)
  Succinate (C00042, C4H6O4)
  Deoxypodophyllotoxin (C10556, C22H22O7)
  Dihydroanhydropodorhizol (C10557, C22H24O7)

## Substrate-product pairs
  Deoxypodophyllotoxin / Dihydroanhydropodorhizol (RC03387)

## Pathways
  Biosynthesis of various plant secondary metabolites (map00999)
  Metabolic pathways (map01100)
  Biosynthesis of secondary metabolites (map01110)

## Modules
  Podophyllotoxin biosynthesis, coniferyl alcohol => podophyllotoxin (M00902)

## Enzymes
  (-)-deoxypodophyllotoxin synthase (EC 1.14.20.8)

## Orthologs
  (-)-deoxypodophyllotoxin synthase (K21202)

## Cross-references
  RHEA: 48747
